SynGO synapse annotation of Synj1
Organism: Rattus norvegicus
Type: Gene Ontology causal activity model
Rationale: An antibody against synaptojanin 1 (then called p145) was used for immunofluorescence in frozen sections of rat brain. Synaptojanin was localized to presynaptic nerve terminals based on co-localization with synapsin. The GO term cytosol was selected because at this level it is not possible to define better localization.. Experimental description: from legend to Fig. 5, "Localization of p145 and synapsin I by double immunofluorescence in frozen sections of rat brain".
Gene products: Synj1

Annotated activities:
1. activity of Synj1 [immunodetection assay, wide-field fluorescence microscopy: PMID 7982917]
   occurs in: presynapse (part of parallel fiber to Purkinje cell synapse) [PMID 7982917]